Compound: (-)-Norephedrine
KEGG compound C16719
Also called: l-Phenylpropanolamine

Properties:
Formula: C9H13NO
Exact mass: 151.0997
Mol weight: 151.21

Reactions:
Cathinone <=> (-)-Norephedrine (R08466)
(-)-Norephedrine + S-Adenosyl-L-methionine <=> Ephedrine + S-Adenosyl-L-homocysteine (R08467, EC 2.1.1.-)

Pathways:
Biosynthesis of various alkaloids (map00996)
Biosynthesis of alkaloids derived from shikimate pathway (map01063)
Metabolic pathways (map01100)
Biosynthesis of secondary metabolites (map01110)

Classification:
Narcotics and psychotropics in Japan [br08308.html] > Stimulants by Control Act Article 2 Appended Table and Cabinet Order

Cross-references:
CAS: 492-41-1
PubChem: 96023243
ChEBI: 80680
J-GLOBAL: J22.046I
